HHAT: pathway-derived functional interactions
Reactome functional interaction network. Organism: Homo sapiens.

HHAT acts on [activation, catalysis] SHH.